trichostatin A (part 8 of 20)
Homo sapiens, Comparative Toxicogenomics Database, MeSH C012589

- [NOG protein co-treated with trichostatin A co-treated with dorsomorphin co-treated with 4-(5-benzo(1,3)dioxol-5-yl-4-pyridin-2-yl-1H-imidazol-2-yl)benzamide] results in increased expression of FAM162A mRNA (PMID 27188386)
- [NOG protein co-treated with trichostatin A co-treated with dorsomorphin co-treated with 4-(5-benzo(1,3)dioxol-5-yl-4-pyridin-2-yl-1H-imidazol-2-yl)benzamide] results in increased expression of FAM162B mRNA (PMID 27188386)
- [NOG protein co-treated with trichostatin A co-treated with dorsomorphin co-treated with 4-(5-benzo(1,3)dioxol-5-yl-4-pyridin-2-yl-1H-imidazol-2-yl)benzamide] results in decreased expression of FAM168A mRNA (PMID 27188386)
- [NOG protein co-treated with trichostatin A co-treated with dorsomorphin co-treated with 4-(5-benzo(1,3)dioxol-5-yl-4-pyridin-2-yl-1H-imidazol-2-yl)benzamide] results in decreased expression of FAM171B mRNA (PMID 27188386)
- [NOG protein co-treated with trichostatin A co-treated with dorsomorphin co-treated with 4-(5-benzo(1,3)dioxol-5-yl-4-pyridin-2-yl-1H-imidazol-2-yl)benzamide] results in decreased expression of FAM200B mRNA (PMID 27188386)
- [NOG protein co-treated with trichostatin A co-treated with dorsomorphin co-treated with 4-(5-benzo(1,3)dioxol-5-yl-4-pyridin-2-yl-1H-imidazol-2-yl)benzamide] results in decreased expression of FAM200C mRNA (PMID 27188386)
- [NOG protein co-treated with trichostatin A co-treated with dorsomorphin co-treated with 4-(5-benzo(1,3)dioxol-5-yl-4-pyridin-2-yl-1H-imidazol-2-yl)benzamide] results in increased expression of FAM210B mRNA (PMID 27188386)
- [NOG protein co-treated with trichostatin A co-treated with dorsomorphin co-treated with 4-(5-benzo(1,3)dioxol-5-yl-4-pyridin-2-yl-1H-imidazol-2-yl)benzamide] results in decreased expression of FAM221A mRNA (PMID 27188386)
- [NOG protein co-treated with trichostatin A co-treated with dorsomorphin co-treated with 4-(5-benzo(1,3)dioxol-5-yl-4-pyridin-2-yl-1H-imidazol-2-yl)benzamide] results in decreased expression of FAM226B mRNA (PMID 27188386)
- [NOG protein co-treated with trichostatin A co-treated with dorsomorphin co-treated with 4-(5-benzo(1,3)dioxol-5-yl-4-pyridin-2-yl-1H-imidazol-2-yl)benzamide] results in increased expression of FAM3C mRNA (PMID 27188386)
- [NOG protein co-treated with trichostatin A co-treated with dorsomorphin co-treated with 4-(5-benzo(1,3)dioxol-5-yl-4-pyridin-2-yl-1H-imidazol-2-yl)benzamide] results in increased expression of FAM43A mRNA (PMID 27188386)
- [NOG protein co-treated with trichostatin A co-treated with dorsomorphin co-treated with 4-(5-benzo(1,3)dioxol-5-yl-4-pyridin-2-yl-1H-imidazol-2-yl)benzamide] results in decreased expression of FAM76B mRNA (PMID 27188386)
- [Decitabine co-treated with trichostatin A] inhibits the reaction [sodium arsenite affects the methylation of FAM83A promoter] (PMID 18448484)
- [NOG protein co-treated with trichostatin A co-treated with dorsomorphin co-treated with 4-(5-benzo(1,3)dioxol-5-yl-4-pyridin-2-yl-1H-imidazol-2-yl)benzamide] results in increased expression of FAM89A mRNA (PMID 27188386)
- [NOG protein co-treated with trichostatin A co-treated with dorsomorphin co-treated with 4-(5-benzo(1,3)dioxol-5-yl-4-pyridin-2-yl-1H-imidazol-2-yl)benzamide] results in decreased expression of FANK1 mRNA (PMID 27188386)
- Decitabine promotes the reaction [trichostatin A results in increased expression of FAS mRNA] (PMID 18718068)
- [NOG protein co-treated with trichostatin A co-treated with dorsomorphin co-treated with 4-(5-benzo(1,3)dioxol-5-yl-4-pyridin-2-yl-1H-imidazol-2-yl)benzamide] results in increased expression of FAS mRNA (PMID 27188386)
- [NOG protein co-treated with trichostatin A co-treated with dorsomorphin co-treated with 4-(5-benzo(1,3)dioxol-5-yl-4-pyridin-2-yl-1H-imidazol-2-yl)benzamide] results in increased expression of FBLN1 mRNA (PMID 27188386)
- [NOG protein co-treated with trichostatin A co-treated with dorsomorphin co-treated with 4-(5-benzo(1,3)dioxol-5-yl-4-pyridin-2-yl-1H-imidazol-2-yl)benzamide] results in decreased expression of FBLN7 mRNA (PMID 27188386)
- [NOG protein co-treated with trichostatin A co-treated with dorsomorphin co-treated with 4-(5-benzo(1,3)dioxol-5-yl-4-pyridin-2-yl-1H-imidazol-2-yl)benzamide] results in decreased expression of FBN1 mRNA (PMID 27188386)
- [trichostatin A affects the methylation of FBP1 promoter] which affects the expression of FBP1 mRNA (PMID 18938139, 18938139)
- [trichostatin A affects the methylation of FBP2 promoter] which affects the expression of FBP2 mRNA (PMID 18938139, 18938139)
- [NOG protein co-treated with trichostatin A co-treated with dorsomorphin co-treated with 4-(5-benzo(1,3)dioxol-5-yl-4-pyridin-2-yl-1H-imidazol-2-yl)benzamide] results in decreased expression of FBXL14 mRNA (PMID 27188386)
- [NOG protein co-treated with trichostatin A co-treated with dorsomorphin co-treated with 4-(5-benzo(1,3)dioxol-5-yl-4-pyridin-2-yl-1H-imidazol-2-yl)benzamide] results in decreased expression of FBXO16 mRNA (PMID 27188386)
- [NOG protein co-treated with trichostatin A co-treated with dorsomorphin co-treated with 4-(5-benzo(1,3)dioxol-5-yl-4-pyridin-2-yl-1H-imidazol-2-yl)benzamide] results in decreased expression of FBXO5 mRNA (PMID 27188386)
- [NOG protein co-treated with trichostatin A co-treated with dorsomorphin co-treated with 4-(5-benzo(1,3)dioxol-5-yl-4-pyridin-2-yl-1H-imidazol-2-yl)benzamide] results in decreased expression of FCHSD2 mRNA (PMID 27188386)
- [NOG protein co-treated with trichostatin A co-treated with dorsomorphin co-treated with 4-(5-benzo(1,3)dioxol-5-yl-4-pyridin-2-yl-1H-imidazol-2-yl)benzamide] results in increased expression of FER mRNA (PMID 27188386)
- [NOG protein co-treated with trichostatin A co-treated with dorsomorphin co-treated with 4-(5-benzo(1,3)dioxol-5-yl-4-pyridin-2-yl-1H-imidazol-2-yl)benzamide] results in increased expression of FERMT1 mRNA (PMID 27188386)
- [NOG protein co-treated with trichostatin A co-treated with dorsomorphin co-treated with 4-(5-benzo(1,3)dioxol-5-yl-4-pyridin-2-yl-1H-imidazol-2-yl)benzamide] results in decreased expression of FEZ1 mRNA (PMID 27188386)
- [NOG protein co-treated with trichostatin A co-treated with dorsomorphin co-treated with 4-(5-benzo(1,3)dioxol-5-yl-4-pyridin-2-yl-1H-imidazol-2-yl)benzamide] results in decreased expression of FEZF2 mRNA (PMID 27188386)
- [NOG protein co-treated with trichostatin A co-treated with dorsomorphin co-treated with 4-(5-benzo(1,3)dioxol-5-yl-4-pyridin-2-yl-1H-imidazol-2-yl)benzamide] results in increased expression of FGD5 mRNA (PMID 27188386)
- [NOG protein co-treated with trichostatin A co-treated with dorsomorphin co-treated with 4-(5-benzo(1,3)dioxol-5-yl-4-pyridin-2-yl-1H-imidazol-2-yl)benzamide] results in decreased expression of FGF12 mRNA (PMID 27188386)
- [NOG protein co-treated with trichostatin A co-treated with dorsomorphin co-treated with 4-(5-benzo(1,3)dioxol-5-yl-4-pyridin-2-yl-1H-imidazol-2-yl)benzamide] results in decreased expression of FGF13 mRNA (PMID 27188386)
- [NOG protein co-treated with trichostatin A co-treated with dorsomorphin co-treated with 4-(5-benzo(1,3)dioxol-5-yl-4-pyridin-2-yl-1H-imidazol-2-yl)benzamide] results in decreased expression of FGF14-AS2 mRNA (PMID 27188386)
- [NOG protein co-treated with trichostatin A co-treated with dorsomorphin co-treated with 4-(5-benzo(1,3)dioxol-5-yl-4-pyridin-2-yl-1H-imidazol-2-yl)benzamide] results in decreased expression of FGF8 mRNA (PMID 27188386)
- [NOG protein co-treated with trichostatin A co-treated with dorsomorphin co-treated with 4-(5-benzo(1,3)dioxol-5-yl-4-pyridin-2-yl-1H-imidazol-2-yl)benzamide] results in decreased expression of FGF9 mRNA (PMID 27188386)
- [NOG protein co-treated with trichostatin A co-treated with dorsomorphin co-treated with 4-(5-benzo(1,3)dioxol-5-yl-4-pyridin-2-yl-1H-imidazol-2-yl)benzamide] results in increased expression of FGFBP3 mRNA (PMID 27188386)
- [NOG protein co-treated with trichostatin A co-treated with dorsomorphin co-treated with 4-(5-benzo(1,3)dioxol-5-yl-4-pyridin-2-yl-1H-imidazol-2-yl)benzamide] results in increased expression of FGFR3 mRNA (PMID 27188386)
- [NOG protein co-treated with trichostatin A co-treated with dorsomorphin co-treated with 4-(5-benzo(1,3)dioxol-5-yl-4-pyridin-2-yl-1H-imidazol-2-yl)benzamide] results in increased expression of FH mRNA (PMID 27188386)
- [Decitabine co-treated with trichostatin A] affects the expression of FHIT protein (PMID 17019711)
- [NOG protein co-treated with trichostatin A co-treated with dorsomorphin co-treated with 4-(5-benzo(1,3)dioxol-5-yl-4-pyridin-2-yl-1H-imidazol-2-yl)benzamide] results in decreased expression of FHOD3 mRNA (PMID 27188386)
- [NOG protein co-treated with trichostatin A co-treated with dorsomorphin co-treated with 4-(5-benzo(1,3)dioxol-5-yl-4-pyridin-2-yl-1H-imidazol-2-yl)benzamide] results in decreased expression of FIG4 mRNA (PMID 27188386)
- [NOG protein co-treated with trichostatin A co-treated with dorsomorphin co-treated with 4-(5-benzo(1,3)dioxol-5-yl-4-pyridin-2-yl-1H-imidazol-2-yl)benzamide] results in increased expression of FIGN mRNA (PMID 27188386)
- [NOG protein co-treated with trichostatin A co-treated with dorsomorphin co-treated with 4-(5-benzo(1,3)dioxol-5-yl-4-pyridin-2-yl-1H-imidazol-2-yl)benzamide] results in decreased expression of FJX1 mRNA (PMID 27188386)
- [NOG protein co-treated with trichostatin A co-treated with dorsomorphin co-treated with 4-(5-benzo(1,3)dioxol-5-yl-4-pyridin-2-yl-1H-imidazol-2-yl)benzamide] results in increased expression of FKBP11 mRNA (PMID 27188386)
- [NOG protein co-treated with trichostatin A co-treated with dorsomorphin co-treated with 4-(5-benzo(1,3)dioxol-5-yl-4-pyridin-2-yl-1H-imidazol-2-yl)benzamide] results in increased expression of FKBP14 mRNA (PMID 27188386)
- [NOG protein co-treated with trichostatin A co-treated with dorsomorphin co-treated with 4-(5-benzo(1,3)dioxol-5-yl-4-pyridin-2-yl-1H-imidazol-2-yl)benzamide] results in increased expression of FLNB mRNA (PMID 27188386)
- [NOG protein co-treated with trichostatin A co-treated with dorsomorphin co-treated with 4-(5-benzo(1,3)dioxol-5-yl-4-pyridin-2-yl-1H-imidazol-2-yl)benzamide] results in increased expression of FLRT1 mRNA (PMID 27188386)
- [NOG protein co-treated with trichostatin A co-treated with dorsomorphin co-treated with 4-(5-benzo(1,3)dioxol-5-yl-4-pyridin-2-yl-1H-imidazol-2-yl)benzamide] results in decreased expression of FLRT2 mRNA (PMID 27188386)
- [NOG protein co-treated with trichostatin A co-treated with dorsomorphin co-treated with 4-(5-benzo(1,3)dioxol-5-yl-4-pyridin-2-yl-1H-imidazol-2-yl)benzamide] results in increased expression of FLT1 mRNA (PMID 27188386)
- [NOG protein co-treated with trichostatin A co-treated with dorsomorphin co-treated with 4-(5-benzo(1,3)dioxol-5-yl-4-pyridin-2-yl-1H-imidazol-2-yl)benzamide] results in decreased expression of FMC1 mRNA (PMID 27188386)
- [NOG protein co-treated with trichostatin A co-treated with dorsomorphin co-treated with 4-(5-benzo(1,3)dioxol-5-yl-4-pyridin-2-yl-1H-imidazol-2-yl)benzamide] results in decreased expression of FMN2 mRNA (PMID 27188386)
- [NOG protein co-treated with trichostatin A co-treated with dorsomorphin co-treated with 4-(5-benzo(1,3)dioxol-5-yl-4-pyridin-2-yl-1H-imidazol-2-yl)benzamide] results in decreased expression of FMNL2 mRNA (PMID 27188386)
- [NOG protein co-treated with trichostatin A co-treated with dorsomorphin co-treated with 4-(5-benzo(1,3)dioxol-5-yl-4-pyridin-2-yl-1H-imidazol-2-yl)benzamide] results in increased expression of FMO1 mRNA (PMID 27188386)
- [NOG protein co-treated with trichostatin A co-treated with dorsomorphin co-treated with 4-(5-benzo(1,3)dioxol-5-yl-4-pyridin-2-yl-1H-imidazol-2-yl)benzamide] results in increased expression of FN1 mRNA (PMID 27188386)
- trichostatin A inhibits the reaction [Glucose results in increased expression of FN1 mRNA] (PMID 22228707)
- [NOG protein co-treated with trichostatin A co-treated with dorsomorphin co-treated with 4-(5-benzo(1,3)dioxol-5-yl-4-pyridin-2-yl-1H-imidazol-2-yl)benzamide] results in decreased expression of FNDC3A mRNA (PMID 27188386)
- [NOG protein co-treated with trichostatin A co-treated with dorsomorphin co-treated with 4-(5-benzo(1,3)dioxol-5-yl-4-pyridin-2-yl-1H-imidazol-2-yl)benzamide] results in decreased expression of FNDC5 mRNA (PMID 27188386)
- [NOG protein co-treated with trichostatin A co-treated with dorsomorphin co-treated with 4-(5-benzo(1,3)dioxol-5-yl-4-pyridin-2-yl-1H-imidazol-2-yl)benzamide] results in increased expression of FNIP2 mRNA (PMID 27188386)
- trichostatin A promotes the reaction [Tretinoin inhibits the reaction [RARG protein binds to FOLR2 promoter]] (PMID 16740727)
- trichostatin A promotes the reaction [Tretinoin promotes the reaction [SP1 protein binds to FOLR2 promoter]] (PMID 16740727)
- trichostatin A promotes the reaction [Tretinoin results in increased expression of FOLR2 mRNA] (PMID 16740727)
- trichostatin A promotes the reaction [Tretinoin results in increased expression of FOLR2 protein] (PMID 16740727)
- [Decitabine co-treated with trichostatin A] results in decreased expression of FOXA1 mRNA (PMID 17891453)
- trichostatin A inhibits the reaction [Nickel affects the expression of FOXB1 mRNA] (PMID 14575637)
- [Decitabine co-treated with trichostatin A] results in increased expression of FOXC1 mRNA (PMID 17891453)
- [NOG protein co-treated with trichostatin A co-treated with dorsomorphin co-treated with 4-(5-benzo(1,3)dioxol-5-yl-4-pyridin-2-yl-1H-imidazol-2-yl)benzamide] results in increased expression of FOXC1 mRNA (PMID 27188386)
- [NOG protein co-treated with trichostatin A co-treated with dorsomorphin co-treated with 4-(5-benzo(1,3)dioxol-5-yl-4-pyridin-2-yl-1H-imidazol-2-yl)benzamide] results in increased expression of FOXC2 mRNA (PMID 27188386)
- [NOG protein co-treated with trichostatin A co-treated with dorsomorphin co-treated with 4-(5-benzo(1,3)dioxol-5-yl-4-pyridin-2-yl-1H-imidazol-2-yl)benzamide] results in increased expression of FOXD3 mRNA (PMID 27188386)
- [NOG protein co-treated with trichostatin A co-treated with dorsomorphin co-treated with 4-(5-benzo(1,3)dioxol-5-yl-4-pyridin-2-yl-1H-imidazol-2-yl)benzamide] results in increased expression of FOXH1 mRNA (PMID 27188386)
- [Decitabine co-treated with trichostatin A] results in decreased expression of FOXK1 mRNA (PMID 17891453)
- [NOG protein co-treated with trichostatin A co-treated with dorsomorphin co-treated with 4-(5-benzo(1,3)dioxol-5-yl-4-pyridin-2-yl-1H-imidazol-2-yl)benzamide] results in decreased expression of FOXK1 mRNA (PMID 27188386)
- [NOG protein co-treated with trichostatin A co-treated with dorsomorphin co-treated with 4-(5-benzo(1,3)dioxol-5-yl-4-pyridin-2-yl-1H-imidazol-2-yl)benzamide] results in increased expression of FOXO1 mRNA (PMID 27188386)
- [trichostatin A co-treated with Arsenic] results in increased expression of FOXP3 protein (PMID 32735129)
- trichostatin A inhibits the reaction [Arsenic results in increased expression of FOXP3 protein] (PMID 32735129)
- [NOG protein co-treated with trichostatin A co-treated with dorsomorphin co-treated with 4-(5-benzo(1,3)dioxol-5-yl-4-pyridin-2-yl-1H-imidazol-2-yl)benzamide] results in increased expression of FRAS1 mRNA (PMID 27188386)
- [NOG protein co-treated with trichostatin A co-treated with dorsomorphin co-treated with 4-(5-benzo(1,3)dioxol-5-yl-4-pyridin-2-yl-1H-imidazol-2-yl)benzamide] results in increased expression of FREM1 mRNA (PMID 27188386)
- [NOG protein co-treated with trichostatin A co-treated with dorsomorphin co-treated with 4-(5-benzo(1,3)dioxol-5-yl-4-pyridin-2-yl-1H-imidazol-2-yl)benzamide] results in increased expression of FREM2 mRNA (PMID 27188386)
- [NOG protein co-treated with trichostatin A co-treated with dorsomorphin co-treated with 4-(5-benzo(1,3)dioxol-5-yl-4-pyridin-2-yl-1H-imidazol-2-yl)benzamide] results in decreased expression of FRMD5 mRNA (PMID 27188386)
- [NOG protein co-treated with trichostatin A co-treated with dorsomorphin co-treated with 4-(5-benzo(1,3)dioxol-5-yl-4-pyridin-2-yl-1H-imidazol-2-yl)benzamide] results in decreased expression of FRY mRNA (PMID 27188386)
- [NOG protein co-treated with trichostatin A co-treated with dorsomorphin co-treated with 4-(5-benzo(1,3)dioxol-5-yl-4-pyridin-2-yl-1H-imidazol-2-yl)benzamide] results in decreased expression of FRZB mRNA (PMID 27188386)
- [NOG protein co-treated with trichostatin A co-treated with dorsomorphin co-treated with 4-(5-benzo(1,3)dioxol-5-yl-4-pyridin-2-yl-1H-imidazol-2-yl)benzamide] results in decreased expression of FSD1L mRNA (PMID 27188386)
- [NOG protein co-treated with trichostatin A co-treated with dorsomorphin co-treated with 4-(5-benzo(1,3)dioxol-5-yl-4-pyridin-2-yl-1H-imidazol-2-yl)benzamide] results in decreased expression of FST mRNA (PMID 27188386)
- [NOG protein co-treated with trichostatin A co-treated with dorsomorphin co-treated with 4-(5-benzo(1,3)dioxol-5-yl-4-pyridin-2-yl-1H-imidazol-2-yl)benzamide] results in increased expression of FTL mRNA (PMID 27188386)
- [NOG protein co-treated with trichostatin A co-treated with dorsomorphin co-treated with 4-(5-benzo(1,3)dioxol-5-yl-4-pyridin-2-yl-1H-imidazol-2-yl)benzamide] results in increased expression of FTX mRNA (PMID 27188386)
- [NOG protein co-treated with trichostatin A co-treated with dorsomorphin co-treated with 4-(5-benzo(1,3)dioxol-5-yl-4-pyridin-2-yl-1H-imidazol-2-yl)benzamide] results in decreased expression of FUBP1 mRNA (PMID 27188386)
- [NOG protein co-treated with trichostatin A co-treated with dorsomorphin co-treated with 4-(5-benzo(1,3)dioxol-5-yl-4-pyridin-2-yl-1H-imidazol-2-yl)benzamide] results in increased expression of FUS mRNA (PMID 27188386)
- [NOG protein co-treated with trichostatin A co-treated with dorsomorphin co-treated with 4-(5-benzo(1,3)dioxol-5-yl-4-pyridin-2-yl-1H-imidazol-2-yl)benzamide] results in decreased expression of FUT8 mRNA (PMID 27188386)
- [NOG protein co-treated with trichostatin A co-treated with dorsomorphin co-treated with 4-(5-benzo(1,3)dioxol-5-yl-4-pyridin-2-yl-1H-imidazol-2-yl)benzamide] results in decreased expression of FUT8-AS1 mRNA (PMID 27188386)
- [NOG protein co-treated with trichostatin A co-treated with dorsomorphin co-treated with 4-(5-benzo(1,3)dioxol-5-yl-4-pyridin-2-yl-1H-imidazol-2-yl)benzamide] results in decreased expression of FUT9 mRNA (PMID 27188386)
- trichostatin A inhibits the reaction [Nickel affects the expression of FXYD3 mRNA] (PMID 14575637)
- [NOG protein co-treated with trichostatin A co-treated with dorsomorphin co-treated with 4-(5-benzo(1,3)dioxol-5-yl-4-pyridin-2-yl-1H-imidazol-2-yl)benzamide] results in increased expression of FXYD5 mRNA (PMID 27188386)
- [NOG protein co-treated with trichostatin A co-treated with dorsomorphin co-treated with 4-(5-benzo(1,3)dioxol-5-yl-4-pyridin-2-yl-1H-imidazol-2-yl)benzamide] results in decreased expression of FYB2 mRNA (PMID 27188386)
- [NOG protein co-treated with trichostatin A co-treated with dorsomorphin co-treated with 4-(5-benzo(1,3)dioxol-5-yl-4-pyridin-2-yl-1H-imidazol-2-yl)benzamide] results in increased expression of FYN mRNA (PMID 27188386)
- [NOG protein co-treated with trichostatin A co-treated with dorsomorphin co-treated with 4-(5-benzo(1,3)dioxol-5-yl-4-pyridin-2-yl-1H-imidazol-2-yl)benzamide] results in decreased expression of FZD2 mRNA (PMID 27188386)
- [NOG protein co-treated with trichostatin A co-treated with dorsomorphin co-treated with 4-(5-benzo(1,3)dioxol-5-yl-4-pyridin-2-yl-1H-imidazol-2-yl)benzamide] results in decreased expression of FZD3 mRNA (PMID 27188386)
- trichostatin A inhibits the reaction [Nickel affects the expression of FZD4 mRNA] (PMID 14575637)
- [NOG protein co-treated with trichostatin A co-treated with dorsomorphin co-treated with 4-(5-benzo(1,3)dioxol-5-yl-4-pyridin-2-yl-1H-imidazol-2-yl)benzamide] results in decreased expression of FZD5 mRNA (PMID 27188386)
- [NOG protein co-treated with trichostatin A co-treated with dorsomorphin co-treated with 4-(5-benzo(1,3)dioxol-5-yl-4-pyridin-2-yl-1H-imidazol-2-yl)benzamide] results in decreased expression of FZD8 mRNA (PMID 27188386)
- [NOG protein co-treated with trichostatin A co-treated with dorsomorphin co-treated with 4-(5-benzo(1,3)dioxol-5-yl-4-pyridin-2-yl-1H-imidazol-2-yl)benzamide] results in decreased expression of G2E3 mRNA (PMID 27188386)
- [NOG protein co-treated with trichostatin A co-treated with dorsomorphin co-treated with 4-(5-benzo(1,3)dioxol-5-yl-4-pyridin-2-yl-1H-imidazol-2-yl)benzamide] results in decreased expression of G3BP1 mRNA (PMID 27188386)
- [NOG protein co-treated with trichostatin A co-treated with dorsomorphin co-treated with 4-(5-benzo(1,3)dioxol-5-yl-4-pyridin-2-yl-1H-imidazol-2-yl)benzamide] results in decreased expression of G3BP2 mRNA (PMID 27188386)
- [NOG protein co-treated with trichostatin A co-treated with dorsomorphin co-treated with 4-(5-benzo(1,3)dioxol-5-yl-4-pyridin-2-yl-1H-imidazol-2-yl)benzamide] results in decreased expression of GABPA mRNA (PMID 27188386)
- [NOG protein co-treated with trichostatin A co-treated with dorsomorphin co-treated with 4-(5-benzo(1,3)dioxol-5-yl-4-pyridin-2-yl-1H-imidazol-2-yl)benzamide] results in increased expression of GABRB2 mRNA (PMID 27188386)
- [NOG protein co-treated with trichostatin A co-treated with dorsomorphin co-treated with 4-(5-benzo(1,3)dioxol-5-yl-4-pyridin-2-yl-1H-imidazol-2-yl)benzamide] results in increased expression of GABRB3 mRNA (PMID 27188386)
- [NOG protein co-treated with trichostatin A co-treated with dorsomorphin co-treated with 4-(5-benzo(1,3)dioxol-5-yl-4-pyridin-2-yl-1H-imidazol-2-yl)benzamide] results in increased expression of GAD1 mRNA (PMID 27188386)
- [NOG protein co-treated with trichostatin A co-treated with dorsomorphin co-treated with 4-(5-benzo(1,3)dioxol-5-yl-4-pyridin-2-yl-1H-imidazol-2-yl)benzamide] results in increased expression of GADD45A mRNA (PMID 27188386)
- [NOG protein co-treated with trichostatin A co-treated with dorsomorphin co-treated with 4-(5-benzo(1,3)dioxol-5-yl-4-pyridin-2-yl-1H-imidazol-2-yl)benzamide] results in increased expression of GADD45B mRNA (PMID 27188386)
- [NOG protein co-treated with trichostatin A co-treated with dorsomorphin co-treated with 4-(5-benzo(1,3)dioxol-5-yl-4-pyridin-2-yl-1H-imidazol-2-yl)benzamide] results in decreased expression of GALNT10 mRNA (PMID 27188386)
- [NOG protein co-treated with trichostatin A co-treated with dorsomorphin co-treated with 4-(5-benzo(1,3)dioxol-5-yl-4-pyridin-2-yl-1H-imidazol-2-yl)benzamide] results in decreased expression of GALNT16 mRNA (PMID 27188386)
- [NOG protein co-treated with trichostatin A co-treated with dorsomorphin co-treated with 4-(5-benzo(1,3)dioxol-5-yl-4-pyridin-2-yl-1H-imidazol-2-yl)benzamide] results in increased expression of GALNT3 mRNA (PMID 27188386)
- [NOG protein co-treated with trichostatin A co-treated with dorsomorphin co-treated with 4-(5-benzo(1,3)dioxol-5-yl-4-pyridin-2-yl-1H-imidazol-2-yl)benzamide] results in decreased expression of GALP mRNA (PMID 27188386)
- [NOG protein co-treated with trichostatin A co-treated with dorsomorphin co-treated with 4-(5-benzo(1,3)dioxol-5-yl-4-pyridin-2-yl-1H-imidazol-2-yl)benzamide] results in increased expression of GAP43 mRNA (PMID 27188386)
- [NOG protein co-treated with trichostatin A co-treated with dorsomorphin co-treated with 4-(5-benzo(1,3)dioxol-5-yl-4-pyridin-2-yl-1H-imidazol-2-yl)benzamide] results in decreased expression of GARIN1B mRNA (PMID 27188386)
- [NOG protein co-treated with trichostatin A co-treated with dorsomorphin co-treated with 4-(5-benzo(1,3)dioxol-5-yl-4-pyridin-2-yl-1H-imidazol-2-yl)benzamide] results in increased expression of GAS5 mRNA (PMID 27188386)
- [Decitabine co-treated with trichostatin A] results in increased expression of GATA1 mRNA (PMID 17185465)
- [Decitabine co-treated with trichostatin A] results in increased expression of GATA2 mRNA (PMID 17185465)
- [NOG protein co-treated with trichostatin A co-treated with dorsomorphin co-treated with 4-(5-benzo(1,3)dioxol-5-yl-4-pyridin-2-yl-1H-imidazol-2-yl)benzamide] results in increased expression of GATA2 mRNA (PMID 27188386)
- [Decitabine co-treated with trichostatin A] results in decreased expression of GATA3 mRNA (PMID 17891453)
- [NOG protein co-treated with trichostatin A co-treated with dorsomorphin co-treated with 4-(5-benzo(1,3)dioxol-5-yl-4-pyridin-2-yl-1H-imidazol-2-yl)benzamide] results in increased expression of GATA3 mRNA (PMID 27188386)
- [NOG protein co-treated with trichostatin A co-treated with dorsomorphin co-treated with 4-(5-benzo(1,3)dioxol-5-yl-4-pyridin-2-yl-1H-imidazol-2-yl)benzamide] results in decreased expression of GATAD2B mRNA (PMID 27188386)
- [NOG protein co-treated with trichostatin A co-treated with dorsomorphin co-treated with 4-(5-benzo(1,3)dioxol-5-yl-4-pyridin-2-yl-1H-imidazol-2-yl)benzamide] results in decreased expression of GATM mRNA (PMID 27188386)
- [Fenretinide co-treated with trichostatin A] results in increased expression of GCLC mRNA (PMID 21319187)
- trichostatin A promotes the reaction [Colforsin results in increased acetylation of and results in increased activity of GCM1 protein] (PMID 16166624)
- [NOG protein co-treated with trichostatin A co-treated with dorsomorphin co-treated with 4-(5-benzo(1,3)dioxol-5-yl-4-pyridin-2-yl-1H-imidazol-2-yl)benzamide] results in decreased expression of GCNT1 mRNA (PMID 27188386)
- Cycloheximide inhibits the reaction [trichostatin A affects the expression of GDF15 mRNA] (PMID 18801729)
- Cycloheximide inhibits the reaction [trichostatin A affects the expression of GDF15 protein] (PMID 18801729)
- Decitabine promotes the reaction [[trichostatin A affects the methylation of GDF15 promoter] which affects the expression of GDF15 mRNA] (PMID 18801729, 18801729)
- Decitabine promotes the reaction [[trichostatin A affects the methylation of GDF15 promoter] which affects the expression of GDF15 protein] (PMID 18801729, 18801729)
- SP1 protein affects the reaction [trichostatin A affects the expression of GDF15 mRNA] (PMID 18801729)
- [trichostatin A results in increased expression of GDF15 protein] which results in increased cleavage of PARP1 protein (PMID 18801729)
- [trichostatin A results in increased stability of GDF15 mRNA] which results in increased expression of GDF15 protein (PMID 18801729, 18801729)
- [NOG protein co-treated with trichostatin A co-treated with dorsomorphin co-treated with 4-(5-benzo(1,3)dioxol-5-yl-4-pyridin-2-yl-1H-imidazol-2-yl)benzamide] results in decreased expression of GDPD1 mRNA (PMID 27188386)
- trichostatin A inhibits the reaction [Nickel affects the expression of GEM mRNA] (PMID 14575637)
- [NOG protein co-treated with trichostatin A co-treated with dorsomorphin co-treated with 4-(5-benzo(1,3)dioxol-5-yl-4-pyridin-2-yl-1H-imidazol-2-yl)benzamide] results in increased expression of GFRA1 mRNA (PMID 27188386)
- [NOG protein co-treated with trichostatin A co-treated with dorsomorphin co-treated with 4-(5-benzo(1,3)dioxol-5-yl-4-pyridin-2-yl-1H-imidazol-2-yl)benzamide] results in increased expression of GFRA3 mRNA (PMID 27188386)
- [NOG protein co-treated with trichostatin A co-treated with dorsomorphin co-treated with 4-(5-benzo(1,3)dioxol-5-yl-4-pyridin-2-yl-1H-imidazol-2-yl)benzamide] results in decreased expression of GGA2 mRNA (PMID 27188386)
- [NOG protein co-treated with trichostatin A co-treated with dorsomorphin co-treated with 4-(5-benzo(1,3)dioxol-5-yl-4-pyridin-2-yl-1H-imidazol-2-yl)benzamide] results in decreased expression of GHRH mRNA (PMID 27188386)
- [NOG protein co-treated with trichostatin A co-treated with dorsomorphin co-treated with 4-(5-benzo(1,3)dioxol-5-yl-4-pyridin-2-yl-1H-imidazol-2-yl)benzamide] results in increased expression of GJA3 mRNA (PMID 27188386)
- [NOG protein co-treated with trichostatin A co-treated with dorsomorphin co-treated with 4-(5-benzo(1,3)dioxol-5-yl-4-pyridin-2-yl-1H-imidazol-2-yl)benzamide] results in decreased expression of GK5 mRNA (PMID 27188386)
- [NOG protein co-treated with trichostatin A co-treated with dorsomorphin co-treated with 4-(5-benzo(1,3)dioxol-5-yl-4-pyridin-2-yl-1H-imidazol-2-yl)benzamide] results in decreased expression of GKAP1 mRNA (PMID 27188386)
- [NOG protein co-treated with trichostatin A co-treated with dorsomorphin co-treated with 4-(5-benzo(1,3)dioxol-5-yl-4-pyridin-2-yl-1H-imidazol-2-yl)benzamide] results in decreased expression of GLCCI1 mRNA (PMID 27188386)
- [NOG protein co-treated with trichostatin A co-treated with dorsomorphin co-treated with 4-(5-benzo(1,3)dioxol-5-yl-4-pyridin-2-yl-1H-imidazol-2-yl)benzamide] results in decreased expression of GLI2 mRNA (PMID 27188386)
- [NOG protein co-treated with trichostatin A co-treated with dorsomorphin co-treated with 4-(5-benzo(1,3)dioxol-5-yl-4-pyridin-2-yl-1H-imidazol-2-yl)benzamide] results in decreased expression of GLIS2 mRNA (PMID 27188386)
- [NOG protein co-treated with trichostatin A co-treated with dorsomorphin co-treated with 4-(5-benzo(1,3)dioxol-5-yl-4-pyridin-2-yl-1H-imidazol-2-yl)benzamide] results in decreased expression of GLIS3 mRNA (PMID 27188386)
- [NOG protein co-treated with trichostatin A co-treated with dorsomorphin co-treated with 4-(5-benzo(1,3)dioxol-5-yl-4-pyridin-2-yl-1H-imidazol-2-yl)benzamide] results in increased expression of GLRX2 mRNA (PMID 27188386)
- [NOG protein co-treated with trichostatin A co-treated with dorsomorphin co-treated with 4-(5-benzo(1,3)dioxol-5-yl-4-pyridin-2-yl-1H-imidazol-2-yl)benzamide] results in increased expression of GLS mRNA (PMID 27188386)
